maltodextrin
Mus musculus, Comparative Toxicogenomics Database, MeSH C008315

Interactions in context:
- MGAM protein results in increased metabolism of maltodextrin (PMID 17585022)
- [MGAM protein results in increased metabolism of maltodextrin] which results in increased abundance of Glucose (PMID 17585022)
